Pathway figure: Parallel pathway in detoxifying environmental electrophiles
Paper: Environmental Electrophile-Mediated Toxicity in Mice Lacking Nrf2, CSE, or Both. Masahiro Akiyama, et al. Environ Health Perspect. 2019 Jun;127(6):067002. PMC6794492, Figure 6

Caption: Schematic representation of parallel pathway in detoxifying environmental electrophiles. Transcription factor Nrf2 is a central coordinator for induction of detoxifying genes such as GCL, GST, MRP, and HO-1 (; ) and metabolic enzymes such as GBE (). Canonical pathway: Many in vitro and in vivo studies reported that Nrf2 contributes to detoxification of environmental electrophiles via GSH adduct formation and subsequent excretion into extracellular spaces (; , ). Noncanonical pathway: Our mouse model provided that RSS generation mediated by CSE contributes to detoxifying environmental electrophiles through sulfur adduct formation. Note: CSE, cystathionine ; E, environmental electrophile; GBE, glycogen branching enzyme; GCL, glutamate–cysteine ligase; GST, glutathione S-transferase; HO-1, hemeoxygenase-1; MRP, multidrug resistance-associated protein; Nrf2, nuclear factor-erythroid 2-related factor 2; RSS, reactive sulfur species.
